Reduction, the ratio of 17beta-estradiol/11-Keto Testosterone in plasma
Key event 2139, AOP-Wiki

Level of organisation: Organ
Upstream events: Reduction, Plasma 17beta-estradiol concentrations; Decrease, circulating testosterone levels
Downstream events: Increase, Gonadotropins concentration in plasma; Reduction, Plasma vitellogenin concentrations

Part of:
- Androgen receptor agonism leading to reproduction dysfunction （in zebrafish） (AOP 496, as key event)